Relations of Homo sapiens THADA in Comparative Toxicogenomics Database, through Pathway Commons
Pathway Commons computed the links between genes from records about chemicals. Many just mean that two genes share a chemical or a treatment in the cited papers.

THADA is affected by 4,4'-sulfonyldiphenol [PMID 31601247]; CGP 52608 [PMID 28238834]; Vincristine [PMID 23649840]; Vitamin E [PMID 19244175]; aflatoxin B1 [PMID 27153756]; aristolochic acid A [PMID 33212167]; benzo[a]pyrene [PMID 20064835, 20106945, 21632981, 22316170, 26238291]; benzo[a]pyrene diol epoxide I [PMID 20382639, 26238291]; bisphenol A [PMID 31601247, 33376534]; cadmium atom [PMID 35301059]; cisplatin [PMID 19561079, 27392435]; cobalt dichloride [PMID 19376846, 24386269]; copper(II) sulfate [PMID 19549813]; cyclosporin A [PMID 20106945]; ethyl methanesulfonate [PMID 23649840]; formaldehyde [PMID 23649840]; fulvestrant [PMID 31601247]; mercury dibromide [PMID 26272509]; methylmercury chloride [PMID 28001369]; paracetamol [PMID 22230336, 33387578]; ribonucleotide; sunitinib [PMID 31533062]; temozolomide [PMID 31758290]; trichostatin A [PMID 24935251]; valproic acid [PMID 23179753, 24935251].
THADA is affected by vorinostat [PMID 27188386].
THADA is in a complex with RORA.